dapagliflozin
Type: chemical
Organism: Homo sapiens
Identifier: CHEBI:85078

Targets:
1. dapagliflozin (chemical) down-regulates SLC5A2 by chemical inhibition. Other